# IDH1
Organism: Homo sapiens
Identifier: O75874
Protein name: Isocitrate dehydrogenase [NADP] cytoplasmic

Regulation collected from pathway and interaction resources:
CCNA2+CDK2 complex inhibits IDH1 [SIGNOR; PMID 34929314]
CDK2 (Cyclin-dependent kinase 2) acts on IDH1 [SIGNOR; PMID 34929314]
CUL1+SKP1+SKP2 complex inhibits IDH1 [SIGNOR; PMID 34929314]
FGFR1 (Fibroblast growth factor receptor 1) acts on IDH1 [PhosphoSite, Sparser; PMID 30862724]
FLT3 (Receptor-type tyrosine-protein kinase FLT3) activates IDH1 [PhosphoSite, SIGNOR; PMID 34289383]
SKP2 (S-phase kinase-associated protein 2) inhibits IDH1 [SIGNOR; PMID 34929314]
SREBF1 (Sterol regulatory element-binding protein 1) induces transcription of IDH1 [ExTRI, NTNU.Curated, ReMap, SIGNOR, DoRothEA confidence D; PMID 12923220, 23011765]
FOXO1 (Forkhead box protein O1) induces transcription of IDH1 [SIGNOR; PMID 25648147]
FOXO3 (Forkhead box protein O3) induces transcription of IDH1 [SIGNOR; PMID 25648147]
FOXO4 (Forkhead box protein O4) induces transcription of IDH1 [SIGNOR; PMID 25648147]
FOXO6 (Forkhead box protein O6) induces transcription of IDH1 [SIGNOR; PMID 25648147]
FOXP3 (Forkhead box protein P3) regulates transcription of IDH1 [HTRIdb; PMID 20554955]
SREBF2 (Sterol regulatory element-binding protein 2) induces transcription of IDH1 [ExTRI, NTNU.Curated, SIGNOR; PMID 12923220]
hsa-miR-30c targets the mRNA of IDH1 [miRTarBase; PMID 24623846]
Small molecules without a cited paper, each acts on IDH1: 11707110, 117817422, 118955396, 126941, 135565082, 23725625, 24958200, 2723601, 2733526, 30323, 3062316, 3081361, 31703, 3950, 42890, 44462760, 451668, 49846579, 5291, 5311, 5394, 60700, 6253, 66558664, 667490, 6918837, 71657455, 89683805, 9444, 9931954 [CancerDrugsDB]
Phosphorylation at Tyr42 by FLT3 [SIGNOR; PMID 34289383]; FGFR1 [PhosphoSite, Sparser; PMID 30862724]
Phosphorylation at Thr157 by CDK2 [SIGNOR; PMID 34929314]; CCNA2 [SIGNOR; PMID 34929314]
Phosphorylation at Tyr391 by FLT3 [PhosphoSite, SIGNOR; PMID 34289383]
Binding partners, no direction known: IDH1 [BioGRID, DIP, HINT, IntAct; PMID 26280302, 19935646, 26436839, 15173171, 20975740, 23731180, 23795241, 25391653, 27238019, 27553275, 28124097, 28132785, 28197303, 29057061, 30004704, 30131249, 31199148, 31478653, 31586149, 31727689, 31971798, 32071674, 35970853, 36621625, 37209613, 38710674, 21516116]; ZHX1 [HPRD, SPIKE; PMID 16169070, 16713569]

Intercellular roles and location: extracellular, intracellular, receptor